Ptgds, prostaglandin D2 synthase (brain) (Mus musculus)

Lipid-related gene in the LIPID MAPS Proteome Database (LMP001933). Gene ID 19215. UniProt O09114.

Synonyms: 21kDa; L-PGDS; PGD2; PGDS; PGDS2; Ptgs3
Alternate names: prostaglandin-H2 D-isomerase; PGD2 synthase; prostaglandin-D2 synthase; glutathione-independent PGD synthase; glutathione-independent PGD synthetase; lipocalin-type prostaglandin-D synthase; prostaglandin D2 synthase (21 kDa, brain)
Map Location: 2 A3 2 17.28 cM
EC Number: 5.3.99.2
Biophysicochemical Properties: Kinetic parameters: KM=0.8 uM for prostaglandin H2 {ECO:0000269 PubMed:19546224}; Vmax=5.9 umol/min/mg enzyme {ECO:0000269 PubMed:19546224};
Catalytic Activity: (5Z,13E,15S)-9-alpha,11-alpha-epidioxy-15- hydroxyprosta-5,13-dienoate = (5Z,13E,15S)-9-alpha,15-dihydroxy- 11-oxoprosta-5,13-dienoate. {ECO:0000269 PubMed:17715133, ECO:0000269 PubMed:19546224}.
Function: Catalyzes the conversion of PGH2 to PGD2, a prostaglandin involved in smooth muscle contraction/relaxation and a potent inhibitor of platelet aggregation. Involved in a variety of CNS functions, such as sedation, NREM sleep and PGE2-induced allodynia, and may have an anti-apoptotic role in oligodendrocytes. Binds small non-substrate lipophilic molecules, including biliverdin, bilirubin, retinal, retinoic acid and thyroid hormone, and may act as a scavenger for harmful hydrophopic molecules and as a secretory retinoid and thyroid hormone transporter. Possibly involved in development and maintenance of the blood-brain, blood-retina, blood-aqueous humor and blood-testis barrier. It is likely to play important roles in both maturation and maintenance of the central nervous system and male reproductive system. {ECO:0000269 PubMed:10781097, ECO:0000269 PubMed:11751991, ECO:0000269 PubMed:12077186, ECO:0000269 PubMed:17715133, ECO:0000269 PubMed:19546224, ECO:0000269 PubMed:19833210, ECO:0000269 PubMed:8922532, ECO:0000269 PubMed:9892701}.
Induction: By IL-1 beta and thyroid hormone. Probably induced by dexamethasone, dihydrotestosterone, progesterone, retinoic acid and retinal. Repressed by the Notch-Hes signaling pathway. {ECO:0000269 PubMed:10899920}.
Similarity: Belongs to the calycin superfamily. Lipocalin family. {ECO:0000305}.
Subcellular Location: Rough endoplasmic reticulum {ECO:0000250}. Nucleus membrane {ECO:0000250}. Golgi apparatus {ECO:0000250}. Cytoplasm, perinuclear region {ECO:0000250}. Secreted {ECO:0000250}. Note=Detected on rough endoplasmic reticulum of arachnoid and menigioma cells. Localized to the nuclear envelope, Golgi apparatus, secretory vesicles and spherical cytoplasmic structures in arachnoid trabecular cells, and to circular cytoplasmic structures in meningeal macrophages and perivascular microglial cells. In oligodendrocytes, localized to the rough endoplasmic reticulum and nuclear envelope. In retinal pigment epithelial cells, localized to distinct cytoplasmic domains including the perinuclear region. Also secreted (By similarity). {ECO:0000250}.
Subunit: Monomer. {ECO:0000250}.
Tissue Specificity: Abundant in the brain and CNS, where it is expressed in tissues of the blood-brain barrier and secreted into the cerebro-spinal fluid. In the male reproductive system, it is expressed in the testis, efferent ducts and epididymis, and is secreted into the seminal fluid. In the eye, it is expressed in the pigmented epithelium of the retina and the nonpigmented epithelium of the ciliary body, and secreted into the aqueous humor. Low levels detected in various tissue fluids such as serum, normal urine, ascitic fluid and tear fluid. Also found in a number of other organs including the ear, heart and lung. {ECO:0000269 PubMed:11105911, ECO:0000269 PubMed:11751991, ECO:0000269 PubMed:8922532, ECO:0000269 PubMed:9892701}.
BioCyc pathways: biosynthesis of prostaglandins
GO function: fatty acid binding (IEA); prostaglandin-D synthase activity (IDA); retinoid binding (IDA); transporter activity (ISS)
GO process: prostaglandin biosynthetic process (IDA); regulation of circadian sleep/wake cycle, sleep (IDA); response to glucocorticoid (IEA); transport (ISS)
GO component: Golgi apparatus (ISS); extracellular region (IDA); extracellular space (IEA); extracellular vesicular exosome (IEA); membrane (IEA); nucleus (IEA); rough endoplasmic reticulum (ISS)
Domains: Calycin; Calycin-like; Lipocalin; Lipocalin family conserved site; Lipocalin/cytosolic fatty-acid binding domain; Prostaglandin D synthase